# BioQ regulon

Organism: Renibacterium salmoninarum ATCC 33209
Source: RegPrecise 3
Regulator type: Transcription factor
Regulation mode: repressor
Size: 9 genes in 2 operons
Method: comparative genomics reconstruction; positions are relative to the first gene's start codon

Regulated operons:
Operon bioY-bioM-bioN
  Site: ATTGAACCCTGTTCAAT at -113 (score 5.5)
  bioY (RSal33209_2106): Substrate-specific component BioY of biotin ECF transporter
  bioM (RSal33209_2107): ATPase component BioM of energizing module of biotin ECF transporter
  bioN (RSal33209_2108): Transmembrane component BioN of energizing module of biotin ECF transporter
Operon bioB-bioA-RSal33209_0559-bioF-bioF-bioD
  Site: TTTGAACAGTGTTCAAT at -8 (score 5.5)
  bioB (RSal33209_0557): Biotin synthase (EC 2.8.1.6)
  bioA (RSal33209_0558): Adenosylmethionine-8-amino-7-oxononanoate aminotransferase (EC 2.6.1.62)
  RSal33209_0559: hypothetical membrane protein
  bioF (RSal33209_0560): 8-amino-7-oxononanoate synthase (EC 2.3.1.47)
  bioF (RSal33209_0561): 8-amino-7-oxononanoate synthase (EC 2.3.1.47)
  bioD (RSal33209_0562): Dethiobiotin synthetase (EC 6.3.3.3)

Biological process: Biotin biosynthesis
Effector: Biotin
Regulator family: TetR
Regulog: BioQ - Micrococcineae
